Transport, Outer Membrane Porin in Escherichia coli O26:H11 str. 11368 (part 2 of 2)
Subsystem of iECO26_1355, a genome-scale metabolic model of Escherichia coli O26:H11 str. 11368. It holds 271 reactions and 7 genes.

reaction | equation | compartment | EC | gene rule | PMID
Glycerol-2-phosphate transport via diffusion (extracellular to periplasm) | Glycerol 2-phosphate [extracellular space] <=> Glycerol 2-phosphate [periplasm] | several | - | ompC [ECO26_3142] or phoE [ECO26_0297] or ompF [ECO26_1056] or ompN [ECO26_1980] | -
Glycerol-3-phosphate transport via diffusion (extracellular to periplasm) | Glycerol 3-phosphate [extracellular space] <=> Glycerol 3-phosphate [periplasm] | several | - | phoE [ECO26_0297] or ompF [ECO26_1056] or ompN [ECO26_1980] or ompC [ECO26_3142] | -
D-glycerate transport via diffusion (extracellular to periplasm) | (R)-Glycerate [extracellular space] <=> (R)-Glycerate [periplasm] | several | - | phoE [ECO26_0297] or ompF [ECO26_1056] or ompN [ECO26_1980] or ompC [ECO26_3142] | -
Guanosine transport via diffusion (extracellular to periplasm) | Guanosine [extracellular space] <=> Guanosine [periplasm] | several | - | phoE [ECO26_0297] or ompF [ECO26_1056] or ompN [ECO26_1980] or ompC [ECO26_3142] | -
Glycolate transport via diffusion (extracellular to periplasm) | Glycolate [extracellular space] <=> Glycolate [periplasm] | several | - | phoE [ECO26_0297] or ompF [ECO26_1056] or ompN [ECO26_1980] or ompC [ECO26_3142] | -
Glutathione (ox) transport via diffusion (extracellular to periplasm) | Oxidized glutathione [extracellular space] <=> Oxidized glutathione [periplasm] | several | - | phoE [ECO26_0297] or ompF [ECO26_1056] or ompN [ECO26_1980] or ompC [ECO26_3142] | -
Hydrogen peroxide transport via diffusion (external) | Hydrogen peroxide [extracellular space] <=> Hydrogen peroxide [periplasm] | several | - | phoE [ECO26_0297] or ompF [ECO26_1056] or ompN [ECO26_1980] or ompC [ECO26_3142] | -
L-cysteine transport via diffusion (extracellular to periplasm) | L-Cysteine [extracellular space] <=> L-Cysteine [periplasm] | several | - | phoE [ECO26_0297] or ompF [ECO26_1056] or ompN [ECO26_1980] or ompC [ECO26_3142] | -
H2O transport via diffusion (extracellular to periplasm) | H2O [extracellular space] <=> H2O [periplasm] | several | - | ompA [ECO26_1084] or ompL [ECO26_4715] or ompC [ECO26_3142] or phoE [ECO26_0297] or ompG [ECO26_1887] or ompN [ECO26_1980] or ompF [ECO26_1056] (can also be spontaneous) | -
Glutathione transport via diffusion (extracellular to periplasm) | Reduced glutathione [extracellular space] <=> Reduced glutathione [periplasm] | several | - | phoE [ECO26_0297] or ompF [ECO26_1056] or ompN [ECO26_1980] or ompC [ECO26_3142] | -
H2s transport via diffusion (extracellular to periplasm) | Hydrogen sulfide [extracellular space] <=> Hydrogen sulfide [periplasm] | several | - | phoE [ECO26_0297] or ompF [ECO26_1056] or ompN [ECO26_1980] or ompC [ECO26_3142] | -
Hydrogen transport via diffusion (extracellular to periplasm) | Hydrogen [extracellular space] <=> Hydrogen [periplasm] | several | - | phoE [ECO26_0297] or ompF [ECO26_1056] or ompN [ECO26_1980] or ompC [ECO26_3142] | -
GTP transport via diffusion (extracellular to periplasm) | GTP [extracellular space] <=> GTP [periplasm] | several | - | phoE [ECO26_0297] or ompF [ECO26_1056] or ompN [ECO26_1980] or ompC [ECO26_3142] | -
3-hydroxycinnamic acid transport via diffusion (extracellular to periplasm) | 3-hydroxycinnamic acid [extracellular space] <=> 3-hydroxycinnamic acid [periplasm] | several | - | phoE [ECO26_0297] or ompF [ECO26_1056] or ompN [ECO26_1980] or ompC [ECO26_3142] | -
Hexanoate transport via diffusion (extracellular to periplasm) | Hexanoate (n-C6:0) [extracellular space] <=> Hexanoate (n-C6:0) [periplasm] | several | - | ompC [ECO26_3142] or phoE [ECO26_0297] or ompF [ECO26_1056] or ompN [ECO26_1980] | -
Hypoxanthine transport via diffusion (extracellular to periplasm) | Hypoxanthine [extracellular space] <=> Hypoxanthine [periplasm] | several | - | phoE [ECO26_0297] or ompF [ECO26_1056] or ompN [ECO26_1980] or ompC [ECO26_3142] | -
Mercury (Hg+2) transport via diffusion (extracellular to periplasm) | Mercury charged 2 [extracellular space] <=> Mercury charged 2 [periplasm] | several | - | phoE [ECO26_0297] or ompF [ECO26_1056] or ompN [ECO26_1980] or ompC [ECO26_3142] | -
Proton transport via diffusion (extracellular to periplasm) | H+ [extracellular space] <=> H+ [periplasm] | several | - | ompF [ECO26_1056] or ompN [ECO26_1980] or ompC [ECO26_3142] or phoE [ECO26_0297] | -
L-histidine transport via diffusion (extracellular to periplasm) | L-Histidine [extracellular space] <=> L-Histidine [periplasm] | several | - | phoE [ECO26_0297] or ompF [ECO26_1056] or ompN [ECO26_1980] or ompC [ECO26_3142] | -
L-homoserine transport via diffusion (extracellular to periplasm) | L-Homoserine [extracellular space] <=> L-Homoserine [periplasm] | several | - | phoE [ECO26_0297] or ompF [ECO26_1056] or ompN [ECO26_1980] or ompC [ECO26_3142] | -
L-idonate transport via diffusion (extracellular to periplasm) | L-Idonate [extracellular space] <=> L-Idonate [periplasm] | several | - | phoE [ECO26_0297] or ompF [ECO26_1056] or ompN [ECO26_1980] or ompC [ECO26_3142] | -
3-(3-hydroxyphenyl)propionate transport via diffusion (extracellular to periplasm) | 3-(3-hydroxy-phenyl)propionate [extracellular space] <=> 3-(3-hydroxy-phenyl)propionate [periplasm] | several | - | ompF [ECO26_1056] or ompN [ECO26_1980] or ompC [ECO26_3142] or phoE [ECO26_0297] | -
L-leucine transport via diffusion (extracellular to periplasm) | L-Leucine [extracellular space] <=> L-Leucine [periplasm] | several | - | phoE [ECO26_0297] or ompF [ECO26_1056] or ompN [ECO26_1980] or ompC [ECO26_3142] | -
L-isoleucine transport via diffusion (extracellular to periplasm) | L-Isoleucine [extracellular space] <=> L-Isoleucine [periplasm] | several | - | phoE [ECO26_0297] or ompF [ECO26_1056] or ompN [ECO26_1980] or ompC [ECO26_3142] | -
IMP transport via diffusion (extracellular to periplasm) | IMP [extracellular space] <=> IMP [periplasm] | several | - | phoE [ECO26_0297] or ompF [ECO26_1056] or ompN [ECO26_1980] or ompC [ECO26_3142] | -
Indole transport via diffusion (extracellular to periplasm) | Indole [extracellular space] <=> Indole [periplasm] | several | - | phoE [ECO26_0297] or ompF [ECO26_1056] or ompN [ECO26_1980] or ompC [ECO26_3142] | -
Inositol transport via diffusion (extracellular to periplasm) | Myo-Inositol [extracellular space] <=> Myo-Inositol [periplasm] | several | - | phoE [ECO26_0297] or ompF [ECO26_1056] or ompN [ECO26_1980] or ompC [ECO26_3142] | -
Lipoate transport via diffusion (extracellular to periplasm) | Lipoate [extracellular space] <=> Lipoate [periplasm] | several | - | ompN [ECO26_1980] or ompC [ECO26_3142] or ompF [ECO26_1056] or phoE [ECO26_0297] | -
Isethionate transport via diffusion (extracellular to periplasm) | Isethionic acid [extracellular space] <=> Isethionic acid [periplasm] | several | - | phoE [ECO26_0297] or ompF [ECO26_1056] or ompN [ECO26_1980] or ompC [ECO26_3142] | -
L-lysine transport via diffusion (extracellular to periplasm) | L-Lysine [extracellular space] <=> L-Lysine [periplasm] | several | - | phoE [ECO26_0297] or ompF [ECO26_1056] or ompN [ECO26_1980] or ompC [ECO26_3142] | -
L-Lyxose transport via diffusion (extracellular to periplasm) | L-Lyxose [extracellular space] <=> L-Lyxose [periplasm] | several | - | phoE [ECO26_0297] or ompF [ECO26_1056] or ompN [ECO26_1980] or ompC [ECO26_3142] | -
D-Malate transport via diffusion (extracellular to periplasm) | D-Malate [extracellular space] <=> D-Malate [periplasm] | several | - | ompC [ECO26_3142] or ompN [ECO26_1980] or phoE [ECO26_0297] or ompF [ECO26_1056] | -
Malate transport via diffusion (extracellular to periplasm) | L-Malate [extracellular space] <=> L-Malate [periplasm] | several | - | phoE [ECO26_0297] or ompF [ECO26_1056] or ompN [ECO26_1980] or ompC [ECO26_3142] | -
Mannose 6-phosphate transport via diffusion (extracellular to periplasm) | D-Mannose 6-phosphate [extracellular space] <=> D-Mannose 6-phosphate [periplasm] | several | - | phoE [ECO26_0297] or ompF [ECO26_1056] or ompN [ECO26_1980] or ompC [ECO26_3142] | -
2-O-alpha-mannosyl-D-glycerate transport via diffusion (extracellular to periplasm) | 2(alpha-D-Mannosyl)-D-glycerate [extracellular space] <=> 2(alpha-D-Mannosyl)-D-glycerate [periplasm] | several | - | phoE [ECO26_0297] or ompF [ECO26_1056] or ompN [ECO26_1980] or ompC [ECO26_3142] | -
D-mannose transport via diffusion (extracellular to periplasm) | D-Mannose [extracellular space] <=> D-Mannose [periplasm] | several | - | phoE [ECO26_0297] or ompF [ECO26_1056] or ompN [ECO26_1980] or ompC [ECO26_3142] | -
Melibiose transport via diffusion (extracellular to periplasm) | Melibiose [extracellular space] <=> Melibiose [periplasm] | several | - | phoE [ECO26_0297] or ompF [ECO26_1056] or ompN [ECO26_1980] or ompC [ECO26_3142] | -
Methanol transport via diffusion (extracellular to periplasm) | Methanol [extracellular space] <=> Methanol [periplasm] | several | - | ompN [ECO26_1980] or ompF [ECO26_1056] or ompC [ECO26_3142] or phoE [ECO26_0297] | -
Potassium transport via diffusion (extracellular to periplasm) | Potassium [extracellular space] <=> Potassium [periplasm] | several | - | phoE [ECO26_0297] or ompF [ECO26_1056] or ompN [ECO26_1980] or ompC [ECO26_3142] | -
D-methionine transport via diffusion (extracellular to periplasm) | D-Methionine [extracellular space] <=> D-Methionine [periplasm] | several | - | phoE [ECO26_0297] or ompF [ECO26_1056] or ompN [ECO26_1980] or ompC [ECO26_3142] | -
S-methyl-L-methionine transport via diffusion (extracellular to periplasm) | S-Methyl-L-methionine [extracellular space] <=> S-Methyl-L-methionine [periplasm] | several | - | phoE [ECO26_0297] or ompF [ECO26_1056] or ompN [ECO26_1980] or ompC [ECO26_3142] | -
L-methionine S-oxide diffusion (extracellular) | L-Methionine Sulfoxide [extracellular space] <=> L-Methionine Sulfoxide [periplasm] | several | - | phoE [ECO26_0297] or ompF [ECO26_1056] or ompN [ECO26_1980] or ompC [ECO26_3142] | -
L-methionine R-oxide diffusion (extracellular) | L-methionine-R-sulfoxide [extracellular space] <=> L-methionine-R-sulfoxide [periplasm] | several | - | phoE [ECO26_0297] or ompF [ECO26_1056] or ompN [ECO26_1980] or ompC [ECO26_3142] | -
Mannitol transport via diffusion (extracellular to periplasm) | D-Mannitol [extracellular space] <=> D-Mannitol [periplasm] | several | - | phoE [ECO26_0297] or ompF [ECO26_1056] or ompN [ECO26_1980] or ompC [ECO26_3142] | -
Manganese (Mn+2) transport via diffusion (extracellular to periplasm) | Manganese [extracellular space] <=> Manganese [periplasm] | several | - | phoE [ECO26_0297] or ompF [ECO26_1056] or ompN [ECO26_1980] or ompC [ECO26_3142] | -
L-methionine transport via diffusion (extracellular to periplasm) | L-Methionine [extracellular space] <=> L-Methionine [periplasm] | several | - | phoE [ECO26_0297] or ompF [ECO26_1056] or ompN [ECO26_1980] or ompC [ECO26_3142] | -
Magnesium (Mg+2) transport via diffusion (extracellular to periplasm) | Magnesium [extracellular space] <=> Magnesium [periplasm] | several | - | phoE [ECO26_0297] or ompF [ECO26_1056] or ompN [ECO26_1980] or ompC [ECO26_3142] | -
Molybdate transport via diffusion (extracellular to periplasm) | Molybdate [extracellular space] <=> Molybdate [periplasm] | several | - | phoE [ECO26_0297] or ompF [ECO26_1056] or ompN [ECO26_1980] or ompC [ECO26_3142] | -
Minocycline transport via diffusion (extracellular to periplasm) | Minocycline [extracellular space] <=> Minocycline [periplasm] | several | - | ompN [ECO26_1980] or ompC [ECO26_3142] or ompF [ECO26_1056] or phoE [ECO26_0297] | -
L-lactate transport via diffusion (extracellular to periplasm) | L-Lactate [extracellular space] <=> L-Lactate [periplasm] | several | - | ompF [ECO26_1056] or ompN [ECO26_1980] or ompC [ECO26_3142] or phoE [ECO26_0297] | -
Methanesulfonate transport via diffusion (extracellular to periplasm) | Methanesulfonate [extracellular space] <=> Methanesulfonate [periplasm] | several | - | phoE [ECO26_0297] or ompF [ECO26_1056] or ompN [ECO26_1980] or ompC [ECO26_3142] | -
Nicotinic acid transport via diffusion (extracellular to periplasm) | Nicotinate [extracellular space] <=> Nicotinate [periplasm] | several | - | phoE [ECO26_0297] or ompF [ECO26_1056] or ompN [ECO26_1980] or ompC [ECO26_3142] | -
Nitrious oxide transport via diffusion (extracellular to periplasm) | Nitrous oxide [extracellular space] <=> Nitrous oxide [periplasm] | several | - | phoE [ECO26_0297] or ompF [ECO26_1056] or ompN [ECO26_1980] or ompC [ECO26_3142] | -
Nitrite transport via diffusion (extracellular to periplasm) | Nitrite [extracellular space] <=> Nitrite [periplasm] | several | - | phoE [ECO26_0297] or ompF [ECO26_1056] or ompN [ECO26_1980] or ompC [ECO26_3142] | -
L-alanyl-D-glutamate transport via diffusion (extracellular to periplasm) | L-alanine-D-glutamate [extracellular space] <=> L-alanine-D-glutamate [periplasm] | several | - | ompC [ECO26_3142] or ompN [ECO26_1980] or phoE [ECO26_0297] or ompF [ECO26_1056] | -
Nitrate transport via diffusion (extracellular to periplasm) | Nitrate [extracellular space] <=> Nitrate [periplasm] | several | - | ompN [ECO26_1980] or phoE [ECO26_0297] or ompF [ECO26_1056] or ompC [ECO26_3142] | -
Sodium transport via diffusion (extracellular to periplasm) | Sodium [extracellular space] <=> Sodium [periplasm] | several | - | phoE [ECO26_0297] or ompF [ECO26_1056] or ompN [ECO26_1980] or ompC [ECO26_3142] | -
Nitric oxide transport via diffusion (extracellular to periplasm) | Nitric oxide [extracellular space] <=> Nitric oxide [periplasm] | several | - | phoE [ECO26_0297] or ompF [ECO26_1056] or ompN [ECO26_1980] or ompC [ECO26_3142] | -
Ammonia transport via diffusion (extracellular to periplasm) | Ammonium [extracellular space] <=> Ammonium [periplasm] | several | - | phoE [ECO26_0297] or ompF [ECO26_1056] or ompN [ECO26_1980] or ompC [ECO26_3142] | -
Nickel transport via diffusion (extracellular to periplasm) | Nickel [extracellular space] <=> Nickel [periplasm] | several | - | phoE [ECO26_0297] or ompF [ECO26_1056] or ompN [ECO26_1980] or ompC [ECO26_3142] | -
L-alanyl-L-glutamate transport via diffusion (extracellular to periplasm) | L-alanine-L-glutamate [extracellular space] <=> L-alanine-L-glutamate [periplasm] | several | - | ompC [ECO26_3142] or ompN [ECO26_1980] or phoE [ECO26_0297] or ompF [ECO26_1056] | -
NMN transport via diffusion (extracellular to periplasm) | NMN [extracellular space] <=> NMN [periplasm] | several | - | phoE [ECO26_0297] or ompF [ECO26_1056] or ompN [ECO26_1980] or ompC [ECO26_3142] | -
Superoxide anion transport via diffusion (extracellular to periplasm) | Superoxide anion [extracellular space] <=> Superoxide anion [periplasm] | several | - | ompN [ECO26_1980] or ompC [ECO26_3142] or phoE [ECO26_0297] or ompF [ECO26_1056] | -
Oxygen transport via diffusion (extracellular to periplasm) | O2 [extracellular space] <=> O2 [periplasm] | several | - | phoE [ECO26_0297] or ompF [ECO26_1056] or ompN [ECO26_1980] or ompC [ECO26_3142] | -
Phenethylacetaldehyde transport via diffusion (extracellular to periplasm) | Phenylacetaldehyde [extracellular space] <=> Phenylacetaldehyde [periplasm] | several | - | phoE [ECO26_0297] or ompF [ECO26_1056] or ompN [ECO26_1980] or ompC [ECO26_3142] | -
Octanoate transport via diffusion (extracellular to periplasm) | Octanoate (n-C8:0) [extracellular space] <=> Octanoate (n-C8:0) [periplasm] | several | - | phoE [ECO26_0297] or ompF [ECO26_1056] or ompN [ECO26_1980] or ompC [ECO26_3142] | -
Lactose transport via diffusion (extracellular to periplasm) | Lactose [extracellular space] <=> Lactose [periplasm] | several | - | phoE [ECO26_0297] or ompF [ECO26_1056] or ompN [ECO26_1980] or ompC [ECO26_3142] | -
Ornithine transport via diffusion (extracellular to periplasm) | Ornithine [extracellular space] <=> Ornithine [periplasm] | several | - | phoE [ECO26_0297] or ompF [ECO26_1056] or ompN [ECO26_1980] or ompC [ECO26_3142] | -
Orotate transport via diffusion (extracellular to periplasm) | Orotate [extracellular space] <=> Orotate [periplasm] | several | - | ompC [ECO26_3142] or ompN [ECO26_1980] or ompF [ECO26_1056] or phoE [ECO26_0297] | -
Phenethylamine transport via diffusion (extracellular to periplasm) | Phenethylamine [extracellular space] <=> Phenethylamine [periplasm] | several | - | phoE [ECO26_0297] or ompF [ECO26_1056] or ompN [ECO26_1980] or ompC [ECO26_3142] | -
L-phenylalanine transport via diffusion (extracellular to periplasm) | L-Phenylalanine [extracellular space] <=> L-Phenylalanine [periplasm] | several | - | phoE [ECO26_0297] or ompF [ECO26_1056] or ompN [ECO26_1980] or ompC [ECO26_3142] | -
Phosphate transport via diffusion (extracellular to periplasm) | Phosphate [extracellular space] <=> Phosphate [periplasm] | several | - | phoE [ECO26_0297] or ompF [ECO26_1056] or ompN [ECO26_1980] or ompC [ECO26_3142] | -
3-phenylpropionate transport via diffusion (extracellular to periplasm) | Phenylpropanoate [extracellular space] <=> Phenylpropanoate [periplasm] | several | - | phoE [ECO26_0297] or ompF [ECO26_1056] or ompN [ECO26_1980] or ompC [ECO26_3142] | -
Pantothenate transport via diffusion (extracellular to periplasm) | (R)-Pantothenate [extracellular space] <=> (R)-Pantothenate [periplasm] | several | - | phoE [ECO26_0297] or ompF [ECO26_1056] or ompN [ECO26_1980] or ompC [ECO26_3142] | -
Propanal transport via diffusion (extracellular to periplasm) | Propanal [extracellular space] <=> Propanal [periplasm] | several | - | phoE [ECO26_0297] or ompF [ECO26_1056] or ompN [ECO26_1980] or ompC [ECO26_3142] | -
Phosphonate transport via diffusion (extracellular to periplasm) | Phosphonate [extracellular space] <=> Phosphonate [periplasm] | several | - | phoE [ECO26_0297] or ompF [ECO26_1056] or ompN [ECO26_1980] or ompC [ECO26_3142] | -
Propionate transport via diffusion | Propionate (n-C3:0) [extracellular space] <=> Propionate (n-C3:0) [periplasm] | several | - | ompN [ECO26_1980] or ompF [ECO26_1056] or ompC [ECO26_3142] or phoE [ECO26_0297] | -
Pyridoxamine transport via diffusion (extracellular) | Pyridoxamine [extracellular space] <=> Pyridoxamine [periplasm] | several | - | ompC [ECO26_3142] or ompF [ECO26_1056] or ompN [ECO26_1980] or phoE [ECO26_0297] | -
Pyridoxine transport via diffusion (extracellular) | Pyridoxine [extracellular space] <=> Pyridoxine [periplasm] | several | - | ompC [ECO26_3142] or ompF [ECO26_1056] or ompN [ECO26_1980] or phoE [ECO26_0297] | -
Pyridoxal transport via diffusion (extracellular) | Pyridoxal [extracellular space] <=> Pyridoxal [periplasm] | several | - | ompC [ECO26_3142] or ompF [ECO26_1056] or ompN [ECO26_1980] or phoE [ECO26_0297] | -
Pyruvate transport via diffusion (extracellular to periplasm) | Pyruvate [extracellular space] <=> Pyruvate [periplasm] | several | - | phoE [ECO26_0297] or ompF [ECO26_1056] or ompN [ECO26_1980] or ompC [ECO26_3142] | -
Quinate transport via diffusion (extracellular to periplasm) | Quinate [extracellular space] <=> Quinate [periplasm] | several | - | ompC [ECO26_3142] or ompN [ECO26_1980] or phoE [ECO26_0297] or ompF [ECO26_1056] | -
Ribose 5-phosphate transport via diffusion (extracellular to periplasm) | Alpha-D-Ribose 5-phosphate [extracellular space] <=> Alpha-D-Ribose 5-phosphate [periplasm] | several | - | phoE [ECO26_0297] or ompF [ECO26_1056] or ompN [ECO26_1980] or ompC [ECO26_3142] | -
Ribose transport via diffusion (extracellular to periplasm) | D-Ribose [extracellular space] <=> D-Ribose [periplasm] | several | - | phoE [ECO26_0297] or ompF [ECO26_1056] or ompN [ECO26_1980] or ompC [ECO26_3142] | -
L-rhamnose transport via diffusion (extracellular to periplasm) | L-Rhamnose [extracellular space] <=> L-Rhamnose [periplasm] | several | - | ompC [ECO26_3142] or phoE [ECO26_0297] or ompF [ECO26_1056] or ompN [ECO26_1980] | -
D-sorbitol transport via diffusion (extracellular to periplasm) | D-Sorbitol [extracellular space] <=> D-Sorbitol [periplasm] | several | - | phoE [ECO26_0297] or ompF [ECO26_1056] or ompN [ECO26_1980] or ompC [ECO26_3142] | -
Selenate transport via diffusion (extracellular to periplasm) | Selenate [extracellular space] <=> Selenate [periplasm] | several | - | ompN [ECO26_1980] or ompF [ECO26_1056] or ompC [ECO26_3142] or phoE [ECO26_0297] | -
Sucrose transport transport via diffusion (extracellular to periplasm) | Sucrose [extracellular space] <=> Sucrose [periplasm] | several | - | phoE [ECO26_0297] or ompF [ECO26_1056] or ompN [ECO26_1980] or ompC [ECO26_3142] | -
Sulfoaceate transport via diffusion (extracellular to periplasm) | Sulfoacetate [extracellular space] <=> Sulfoacetate [periplasm] | several | - | ompN [ECO26_1980] or ompC [ECO26_3142] or phoE [ECO26_0297] or ompF [ECO26_1056] | -
L-serine transport via diffusion (extracellular to periplasm) | L-Serine [extracellular space] <=> L-Serine [periplasm] | several | - | phoE [ECO26_0297] or ompF [ECO26_1056] or ompN [ECO26_1980] or ompC [ECO26_3142] | -
D-tartrate transport via diffusion (extracellular to periplasm) | D-tartrate [extracellular space] <=> D-tartrate [periplasm] | several | - | ompN [ECO26_1980] or ompC [ECO26_3142] or phoE [ECO26_0297] or ompF [ECO26_1056] | -
Tartrate transport via diffusion (extracellular to periplasm) | L-tartrate [extracellular space] <=> L-tartrate [periplasm] | several | - | phoE [ECO26_0297] or ompF [ECO26_1056] or ompN [ECO26_1980] or ompC [ECO26_3142] | -
Taurine transport via diffusion (extracellular to periplasm) | Taurine [extracellular space] <=> Taurine [periplasm] | several | - | phoE [ECO26_0297] or ompF [ECO26_1056] or ompN [ECO26_1980] or ompC [ECO26_3142] | -
Thiocyanate transport via diffusion (extracellular to periplasm) | Thiocyanate [extracellular space] <=> Thiocyanate [periplasm] | several | - | phoE [ECO26_0297] or ompF [ECO26_1056] or ompN [ECO26_1980] or ompC [ECO26_3142] | -
Shikimate transport via diffusion (extracellular to periplasm) | Shikimate [extracellular space] <=> Shikimate [periplasm] | several | - | phoE [ECO26_0297] or ompF [ECO26_1056] or ompN [ECO26_1980] or ompC [ECO26_3142] | -
Selenite transport via diffusion (extracellular to periplasm) | Selenite [extracellular space] <=> Selenite [periplasm] | several | - | ompN [ECO26_1980] or ompF [ECO26_1056] or ompC [ECO26_3142] or phoE [ECO26_0297] | -
L-Prolinylglycine transport via diffusion (extracellular to periplasm) | L-Prolinylglycine [extracellular space] <=> L-Prolinylglycine [periplasm] | several | - | phoE [ECO26_0297] or ompF [ECO26_1056] or ompN [ECO26_1980] or ompC [ECO26_3142] | -
SO2 transport via diffusion (extracellular to periplasm) | Sulfur dioxide [extracellular space] <=> Sulfur dioxide [periplasm] | several | - | phoE [ECO26_0297] or ompF [ECO26_1056] or ompN [ECO26_1980] or ompC [ECO26_3142] | -
Sulfite transport via diffusion (extracellular to periplasm) | Sulfite [extracellular space] <=> Sulfite [periplasm] | several | - | phoE [ECO26_0297] or ompF [ECO26_1056] or ompN [ECO26_1980] or ompC [ECO26_3142] | -
Sulfate transport via diffusion (extracellular to periplasm) | Sulfate [extracellular space] <=> Sulfate [periplasm] | several | - | phoE [ECO26_0297] or ompF [ECO26_1056] or ompN [ECO26_1980] or ompC [ECO26_3142] | -
Spermidine transport via diffusion (extracellular to periplasm) | Spermidine [extracellular space] <=> Spermidine [periplasm] | several | - | phoE [ECO26_0297] or ompF [ECO26_1056] or ompN [ECO26_1980] or ompC [ECO26_3142] | -
Thymidine transport via diffusion (extracellular to periplasm) | Thymidine [extracellular space] <=> Thymidine [periplasm] | several | - | phoE [ECO26_0297] or ompF [ECO26_1056] or ompN [ECO26_1980] or ompC [ECO26_3142] | -
Thiamine transport via diffusion (extracellular to periplasm) | Thiamin [extracellular space] <=> Thiamin [periplasm] | several | - | phoE [ECO26_0297] or ompF [ECO26_1056] or ompN [ECO26_1980] or ompC [ECO26_3142] | -
Phospho-L-threonine transport via diffusion (extracellular to periplasm) | L-Threonine O-3-phosphate [extracellular space] <=> L-Threonine O-3-phosphate [periplasm] | several | - | phoE [ECO26_0297] or ompF [ECO26_1056] or ompN [ECO26_1980] or ompC [ECO26_3142] | -
Succinate transport via diffusion (extracellular to periplasm) | Succinate [extracellular space] <=> Succinate [periplasm] | several | - | phoE [ECO26_0297] or ompF [ECO26_1056] or ompN [ECO26_1980] or ompC [ECO26_3142] | -
L-threonine transport via diffusion (extracellular to periplasm) | L-Threonine [extracellular space] <=> L-Threonine [periplasm] | several | - | phoE [ECO26_0297] or ompF [ECO26_1056] or ompN [ECO26_1980] or ompC [ECO26_3142] | -
L-proline transport via diffusion (extracellular to periplasm) | L-Proline [extracellular space] <=> L-Proline [periplasm] | several | - | ompN [ECO26_1980] or ompC [ECO26_3142] or phoE [ECO26_0297] or ompF [ECO26_1056] | -
Thymine transport via diffusion (extracellular to periplasm) | Thymine [extracellular space] <=> Thymine [periplasm] | several | - | ompF [ECO26_1056] or ompN [ECO26_1980] or ompC [ECO26_3142] or phoE [ECO26_0297] | -
L-tyrosine transport via diffusion (extracellular to periplasm) | L-Tyrosine [extracellular space] <=> L-Tyrosine [periplasm] | several | - | phoE [ECO26_0297] or ompF [ECO26_1056] or ompN [ECO26_1980] or ompC [ECO26_3142] | -
Trimethylamine N-oxide transport via diffusion (extracellular to periplasm) | Trimethylamine N-oxide [extracellular space] <=> Trimethylamine N-oxide [periplasm] | several | - | phoE [ECO26_0297] or ompF [ECO26_1056] or ompN [ECO26_1980] or ompC [ECO26_3142] | -
Trimethylamine transport via diffusion (extracellular to periplasm) | Trimethylamine [extracellular space] <=> Trimethylamine [periplasm] | several | - | phoE [ECO26_0297] or ompF [ECO26_1056] or ompN [ECO26_1980] or ompC [ECO26_3142] | -
UDP-N-acetyl-D-glucosamine transport via diffusion (extracellular to periplasm) | UDP-N-acetyl-D-glucosamine [extracellular space] <=> UDP-N-acetyl-D-glucosamine [periplasm] | several | - | phoE [ECO26_0297] or ompF [ECO26_1056] or ompN [ECO26_1980] or ompC [ECO26_3142] | -
Psicoselysine transporter via diffusion (extracellular) | Psicoselysine [extracellular space] <=> Psicoselysine [periplasm] | several | - | ompC [ECO26_3142] or ompN [ECO26_1980] or phoE [ECO26_0297] or ompF [ECO26_1056] | -
UDP-N-acetyl-D-galactosamine transport via diffusion (extracellular to periplasm) | UDP-N-acetyl-D-galactosamine [extracellular space] <=> UDP-N-acetyl-D-galactosamine [periplasm] | several | - | phoE [ECO26_0297] or ompF [ECO26_1056] or ompN [ECO26_1980] or ompC [ECO26_3142] | -
Trehalose transport via diffusion (extracellular to periplasm) | Trehalose [extracellular space] <=> Trehalose [periplasm] | several | - | phoE [ECO26_0297] or ompF [ECO26_1056] or ompN [ECO26_1980] or ompC [ECO26_3142] | -
UDPgalactose transport via diffusion (extracellular to periplasm) | UDPgalactose [extracellular space] <=> UDPgalactose [periplasm] | several | - | phoE [ECO26_0297] or ompF [ECO26_1056] or ompN [ECO26_1980] or ompC [ECO26_3142] | -
UDP-D-glucuronate transport via diffusion (extracellular to periplasm) | UDP-D-glucuronate [extracellular space] <=> UDP-D-glucuronate [periplasm] | several | - | phoE [ECO26_0297] or ompF [ECO26_1056] or ompN [ECO26_1980] or ompC [ECO26_3142] | -
L-tryptophan transport via diffusion (extracellular to periplasm) | L-Tryptophan [extracellular space] <=> L-Tryptophan [periplasm] | several | - | phoE [ECO26_0297] or ompF [ECO26_1056] or ompN [ECO26_1980] or ompC [ECO26_3142] | -
UDPglucose transport via diffusion (extracellular to periplasm) | UDPglucose [extracellular space] <=> UDPglucose [periplasm] | several | - | phoE [ECO26_0297] or ompF [ECO26_1056] or ompN [ECO26_1980] or ompC [ECO26_3142] | -
Thiosulfate transport via diffusion (extracellular to periplasm) | Thiosulfate [extracellular space] <=> Thiosulfate [periplasm] | several | - | phoE [ECO26_0297] or ompF [ECO26_1056] or ompN [ECO26_1980] or ompC [ECO26_3142] | -
Tetracycline transport via diffusion (extracellular to periplasm) | Tetracycline [extracellular space] <=> Tetracycline [periplasm] | several | - | ompN [ECO26_1980] or ompC [ECO26_3142] or ompF [ECO26_1056] or phoE [ECO26_0297] | -
Tungstate transport via diffusion (extracellular to periplasm) | Tungstate [extracellular space] <=> Tungstate [periplasm] | several | - | ompC [ECO26_3142] or ompN [ECO26_1980] or phoE [ECO26_0297] or ompF [ECO26_1056] | -
Tyramine transport via diffusion (extracellular to periplasm) | Tyramine [extracellular space] <=> Tyramine [periplasm] | several | - | phoE [ECO26_0297] or ompF [ECO26_1056] or ompN [ECO26_1980] or ompC [ECO26_3142] | -
UMP transport via diffusion (extracellular to periplasm) | UMP [extracellular space] <=> UMP [periplasm] | several | - | ompF [ECO26_1056] or ompN [ECO26_1980] or ompC [ECO26_3142] or phoE [ECO26_0297] | -
Phopho-L-tyrosine transport via diffusion (extracellular to periplasm) | Phosphotyrosine [extracellular space] <=> Phosphotyrosine [periplasm] | several | - | ompC [ECO26_3142] or phoE [ECO26_0297] or ompF [ECO26_1056] or ompN [ECO26_1980] | -
Urea transport via diffusion (extracellular to periplasm) | Urea [extracellular space] <=> Urea [periplasm] | several | - | phoE [ECO26_0297] or ompF [ECO26_1056] or ompN [ECO26_1980] or ompC [ECO26_3142] | -
Uracil transport via diffusion (extracellular to periplasm) | Uracil [extracellular space] <=> Uracil [periplasm] | several | - | phoE [ECO26_0297] or ompF [ECO26_1056] or ompN [ECO26_1980] or ompC [ECO26_3142] | -
L-valine transport via diffusion (extracellular to periplasm) | L-Valine [extracellular space] <=> L-Valine [periplasm] | several | - | phoE [ECO26_0297] or ompF [ECO26_1056] or ompN [ECO26_1980] or ompC [ECO26_3142] | -
Xanthine transport via diffusion (extracellular to periplasm) | Xanthine [extracellular space] <=> Xanthine [periplasm] | several | - | phoE [ECO26_0297] or ompF [ECO26_1056] or ompN [ECO26_1980] or ompC [ECO26_3142] | -
Phospho-L-serine transport via diffusion (extracellular to periplasm) | O-Phospho-L-serine [extracellular space] <=> O-Phospho-L-serine [periplasm] | several | - | phoE [ECO26_0297] or ompF [ECO26_1056] or ompN [ECO26_1980] or ompC [ECO26_3142] | -
XMP transport via diffusion (extracellular to periplasm) | Xanthosine 5'-phosphate [extracellular space] <=> Xanthosine 5'-phosphate [periplasm] | several | - | phoE [ECO26_0297] or ompF [ECO26_1056] or ompN [ECO26_1980] or ompC [ECO26_3142] | -
Xanthosine transport via diffusion (extracellular to periplasm) | Xanthosine [extracellular space] <=> Xanthosine [periplasm] | several | - | phoE [ECO26_0297] or ompF [ECO26_1056] or ompN [ECO26_1980] or ompC [ECO26_3142] | -
L-xylulose transport via diffusion (extracellular to periplasm) | L-Xylulose [extracellular space] <=> L-Xylulose [periplasm] | several | - | phoE [ECO26_0297] or ompF [ECO26_1056] or ompN [ECO26_1980] or ompC [ECO26_3142] | -
D-xylose transport via diffusion (extracellular to periplasm) | D-Xylose [extracellular space] <=> D-Xylose [periplasm] | several | - | phoE [ECO26_0297] or ompF [ECO26_1056] or ompN [ECO26_1980] or ompC [ECO26_3142] | -
Zinc (Zn+2) transport via diffusion (extracellular to periplasm) | Zinc [extracellular space] <=> Zinc [periplasm] | several | - | phoE [ECO26_0297] or ompF [ECO26_1056] or ompN [ECO26_1980] or ompC [ECO26_3142] | -
Putrescine transport via diffusion (extracellular to periplasm) | Putrescine [extracellular space] <=> Putrescine [periplasm] | several | - | phoE [ECO26_0297] or ompF [ECO26_1056] or ompN [ECO26_1980] or ompC [ECO26_3142] | -
D-arabinose transport via diffusion (extracellular to periplasm) | D Arabinose [extracellular space] <=> D Arabinose [periplasm] | several | - | phoE [ECO26_0297] or ompF [ECO26_1056] or ompN [ECO26_1980] or ompC [ECO26_3142] | -